RHEA:74423: 1-(4Z,7Z,10Z,13Z,16Z,19Z-docosahexaenoyl)-sn-glycero-3-phosphocholine(out) + H(+)(out) = 1-(4Z,7Z,10Z,13Z,16Z,19Z-docosahexaenoyl)-sn-glycero-3-phosphocholine(in) + H(+)(in)

Left side:
- 1-(4Z,7Z,10Z,13Z,16Z,19Z-docosahexaenoyl)-sn-glycero-3-phosphocholine (outside): CHEBI:73873; formula C30H50NO7P, charge 0; SMILES CC/C=C\C/C=C\C/C=C\C/C=C\C/C=C\C/C=C\CCC(=O)OC[C@@H](O)COP(=O)([O-])OCC[N+](C)(C)C
- H(+) [hydron] (outside): CHEBI:15378; formula H, charge 1; SMILES [H+]
Right side:
- 1-(4Z,7Z,10Z,13Z,16Z,19Z-docosahexaenoyl)-sn-glycero-3-phosphocholine (inside): CHEBI:73873; formula C30H50NO7P, charge 0; SMILES CC/C=C\C/C=C\C/C=C\C/C=C\C/C=C\C/C=C\CCC(=O)OC[C@@H](O)COP(=O)([O-])OCC[N+](C)(C)C
- H(+) [hydron] (inside): CHEBI:15378; formula H, charge 1; SMILES [H+]
Reaction SMILES (left to right): CC/C=C\C/C=C\C/C=C\C/C=C\C/C=C\C/C=C\CCC(=O)OC[C@@H](O)COP(=O)([O-])OCC[N+](C)(C)C.[H+]>>CC/C=C\C/C=C\C/C=C\C/C=C\C/C=C\C/C=C\CCC(=O)OC[C@@H](O)COP(=O)([O-])OCC[N+](C)(C)C.[H+]
Status: approved, transport across a membrane, chemically balanced.
Specific form of: a 1-acyl-sn-glycero-3-phosphocholine(out) + H(+)(out) = a 1-acyl-sn-glycero-3-phosphocholine(in) + H(+)(in) (RHEA:74435)

Enzymes curated in Swiss-Prot (4 proteins, 4 organisms):
- Homo sapiens (Human): SPNS1, Protein spinster homolog 1 (Q9H2V7; experimental; PMID:36161949, PMID:37075117)
- Mus musculus (Mouse): Spns1, Protein spinster homolog 1 (Q8R0G7; experimental; PMID:36161949)
- Bos taurus (Bovine): SPNS1, Protein spinster homolog 1 (Q08DX7; by similarity)
- Rattus norvegicus (Rat): Spns1, Protein spinster homolog 1 (Q2YDU8; by similarity)

Literature: PMID:36161949
